MNXR175828: RXN-10783.c

Reaction: esculin (MNXM1363624) + H2O (WATER) = beta-D-glucose (MNXM1364060) + esculetin (MNXM8593)
Mass and charge balanced.
Compounds:
- esculin (MNXM1363624; chebi:4853), C15H16O9, charge 0, SMILES O=C1C=CC2=CC(O[C@@H]3O[C@H](CO)[C@@H](O)[C@H](O)[C@H]3O)=C(O)C=C2O1
- H2O (WATER; mnx:WATER), H2O, charge 0, SMILES [H]O[H]
- beta-D-glucose (MNXM1364060; chebi:15903), C6H12O6, charge 0, SMILES OC[C@H]1O[C@@H](O)[C@H](O)[C@@H](O)[C@@H]1O
- esculetin (MNXM8593; chebi:490095), C9H6O4, charge 0, SMILES O=C1C=CC2=CC(O)=C(O)C=C2O1
EC numbers: 3.2.1.21 (beta-glucosidase)

The same reaction in each source database:
- SABIO-RK 14395: H2O + Esculin = beta-D-Glucose + Esculetin
- ModelSEED rxn21119 (RXN-10783.c): H2O + Esculin = beta-D-Glucose + Esculetin
